Relations of Homo sapiens FAM161A in Comparative Toxicogenomics Database, through Pathway Commons
This database curates links between chemicals and genes. Its gene-to-gene pairs are inferred by rule, often only because both genes are linked to the same chemical, so the cited papers may not show a direct effect.

FAM161A has its expression controlled by EGF [PMID 24758408]; TP53 [PMID 19946333].
FAM161A is affected by 17beta-estradiol [PMID 24758408]; Delta(9)-tetrahydrocannabinol [PMID 29691375]; FR900359 [PMID 37730182]; N(alpha)-methyl-L-tryptophan [PMID 31054353]; aflatoxin B1 [PMID 27153756]; all-trans-retinoic acid [PMID 33167477]; aristolochic acid A [PMID 33212167]; azathioprine [PMID 22623647]; benzo[a]pyrene diol epoxide I [PMID 26238291]; bisphenol A [PMID 25181051, 30816183, 32156529, 32528016, 33670352]; cadmium dichloride [PMID 26472689]; cyclosporin A [PMID 20106945, 21632981, 25562108]; methyl methanesulfonate [PMID 23649840, 26011545]; methylmercury chloride [PMID 28001369]; methylparaben [PMID 31745603]; paracetamol [PMID 22230336]; quercetin [PMID 21632981]; sulforaphane [PMID 26833863]; valproic acid [PMID 15901671, 29154799].